Increase, bicarbonate
Key event 1372, AOP-Wiki

Level of organisation: Molecular
Upstream events: Activation, PTGS-1 (Prostaglandin-endoperoxide synthase 1)
Downstream events: Activate, mucosal defense

Part of:
- Gastric ulcer formation (AOP 217, as key event)